Reaction class: S1a-S3a:*-S3a:C1b-C1b
KEGG reaction class RC00011 (atom-type changes at the reaction centre, the different atoms and the matched atoms)

## Substrate-product pairs
- Coenzyme M / Coenzyme M 7-mercaptoheptanoylthreonine-phosphate heterodisulfide
- Coenzyme B / Coenzyme M 7-mercaptoheptanoylthreonine-phosphate heterodisulfide
- Glutathione / Glutathione disulfide
- Cysteine / Cystine
- CoA / CoA-disulfide
- CoA / CoA-glutathione
- L-Cysteine / L-Cystine
- Glutathione / S-Glutathionyl-L-cysteine
- Glutathione amide / Glutathione amide disulfide
- L-Homocysteine / L-Homocystine
- Glutathione / CoA-glutathione
- Mycothiol / Mycothione
- L-Cysteine / S-Glutathionyl-L-cysteine
- 4-Sulfanylbutanoate / 4,4'-Disulfanediyldibutanoate
- gamma-L-Glutamyl-L-cysteine / Bis-gamma-glutamylcystine

## Reactions
- Coenzyme B + Coenzyme M + 2 Reduced ferredoxin + 2 H+ <=> Coenzyme M 7-mercaptoheptanoylthreonine-phosphate heterodisulfide + 2 Oxidized ferredoxin + 2 Hydrogen (R11943)
- Hydrochloric acid + Hydroquinone + Glutathione disulfide <=> Chlorohydroquinone + 2 Glutathione (R05267)
- Cystine + 2 Glutathione <=> Glutathione disulfide + 2 Cysteine (R01109)
- Coenzyme B + Coenzyme M + 2 Coenzyme F420 + 2 Reduced ferredoxin + 2 H+ <=> Coenzyme M 7-mercaptoheptanoylthreonine-phosphate heterodisulfide + 2 Reduced coenzyme F420 + 2 Oxidized ferredoxin (R11928)
- Oxygen + 2 Glutathione <=> Glutathione disulfide + Hydrogen peroxide (R00120)
- 2 CoA + NADP+ <=> CoA-disulfide + NADPH + H+ (R07175)
- Fumarate + Coenzyme M + Coenzyme B <=> Succinate + Coenzyme M 7-mercaptoheptanoylthreonine-phosphate heterodisulfide (R10660)
- 2 Glutathione + 15(S)-HPETE <=> Glutathione disulfide + (15S)-15-Hydroxy-5,8,11-cis-13-trans-eicosatetraenoate + H2O (R07035)
- AMP + Sulfite + Glutathione disulfide <=> Adenylyl sulfate + 2 Glutathione (R05717)
- Pyrimidodiazepine + Glutathione disulfide + H2O <=> 6-Pyruvoyltetrahydropterin + 2 Glutathione (R03984)
- CoA + Glutathione disulfide <=> CoA-glutathione + Glutathione (R01111)
- 2 Glutathione + 5(S)-HPETE <=> Glutathione disulfide + 5(S)-HETE + H2O (R07034)
- L-Cystine + 2 Glutathione <=> Glutathione disulfide + 2 L-Cysteine (R01113)
- Thiosulfate + 2 Glutathione + H+ <=> Sulfite + Glutathione disulfide + Hydrogen sulfide (R01875)
- Insulin + 2 Glutathione <=> Reduced insulin + Glutathione disulfide (R02824)
- Coenzyme B + 2-(Methylthio)ethanesulfonate <=> Coenzyme M 7-mercaptoheptanoylthreonine-phosphate heterodisulfide + Methane (R04541)
- Homocystine + 2 Glutathione <=> Glutathione disulfide + 2 Homocysteine (R01110)
- 15-Demethoxy-epsilon-rhodomycin + Oxygen + 2 Glutathione <=> beta-Rhodomycin + CO2 + H2O + Glutathione disulfide (R09338)
- 2 L-Cysteine + NAD+ <=> L-Cystine + H+ + NADH (R00892)
- S-Glutathionyl-L-cysteine + Sulfate <=> S-Sulfo-L-cysteine + Glutathione (R04860)
- 2 Glutathione amide + NAD+ <=> Glutathione amide disulfide + NADH + H+ (R09561)
- Selenodiglutathione + Glutathione <=> Glutathioselenol + Glutathione disulfide (R09368)
- Protein dithiol + Glutathione disulfide <=> Protein disulfide + 2 Glutathione (R03915)
- L-Cystine + Sulfate <=> S-Sulfo-L-cysteine + L-Cysteine (R02409)
- [Xanthine dehydrogenase] + Glutathione disulfide <=> [Xanthine oxidase] + 2 Glutathione (R04039)
- L-Homocystine + 2 Glutathione <=> 2 L-Homocysteine + Glutathione disulfide (R01292)
- CoA + Glutathione + NADP+ <=> CoA-glutathione + NADPH + H+ (R05714)
- Selenite + 4 Glutathione + 2 H+ <=> Selenodiglutathione + Glutathione disulfide + 3 H2O (R09367)
- 2 Mycothiol + NADP+ <=> Mycothione + NADPH + H+ (R05716)
- 2 Glutathione + ROOH <=> Glutathione disulfide + H2O + ROH (R12578)
- L-Cysteine + Glutathione + NADP+ <=> S-Glutathionyl-L-cysteine + NADPH (R00900)
- Lipid hydroperoxide + 2 Glutathione <=> Lipid + Glutathione disulfide + 2 H2O (R03167)
- 2 4-Sulfanylbutanoate + NAD+ <=> 4,4'-Disulfanediyldibutanoate + NADH + H+ (R11876)
- NAD+ + 2 CoA <=> CoA-disulfide + NADH + H+ (R00091)
- Tetrachlorohydroquinone + 2 Glutathione <=> 2,3,6-Trichlorohydroquinone + Glutathione disulfide + Hydrochloric acid (R05402)
- Methylarsonate + 2 Glutathione <=> Methanearsonous acid + Glutathione disulfide + H2O (R05748)
- 2 Glutathione + NAD+ <=> Glutathione disulfide + NADH + H+ (R00094)
- 2 Glutathione amide + Hydrogen peroxide <=> Glutathione amide disulfide + 2 H2O (R09563)
- 2,3,6-Trichlorohydroquinone + 2 Glutathione <=> 2,6-Dichlorohydroquinone + Glutathione disulfide + Hydrochloric acid (R05403)
- Coenzyme M 7-mercaptoheptanoylthreonine-phosphate heterodisulfide + Dihydromethanophenazine <=> Coenzyme B + Coenzyme M + Methanophenazine (R04540)
- 2,5-Dichlorohydroquinone + 2 Glutathione <=> Chlorohydroquinone + Glutathione disulfide + Hydrochloric acid (R05269)
- 2 Mycothiol + NAD+ <=> Mycothione + NADH + H+ (R05715)
- Coenzyme B + Coenzyme M + 2 Reduced ferredoxin + 2 CO2 + 2 H+ <=> Coenzyme M 7-mercaptoheptanoylthreonine-phosphate heterodisulfide + 2 Oxidized ferredoxin + 2 Formate (R11944)
- Coenzyme B + Coenzyme M + 2 Oxidized ferredoxin <=> Coenzyme M 7-mercaptoheptanoylthreonine-phosphate heterodisulfide + 2 Reduced ferredoxin + 2 H+ (R11931)
- 2 gamma-L-Glutamyl-L-cysteine + NADP+ <=> Bis-gamma-glutamylcystine + NADPH + H+ (R02742)
- Hydrogen peroxide + 2 Glutathione <=> Glutathione disulfide + 2 H2O (R00274)
- Dehydroascorbate + 2 Glutathione <=> Glutathione disulfide + Ascorbate (R01108)
- 2 Glutathione + NADP+ <=> Glutathione disulfide + NADPH + H+ (R00115)

## Pathways
- Cysteine and methionine metabolism (rn00270)
- Glutathione metabolism (rn00480)
- Methane metabolism (rn00680)
- Metabolic pathways (rn01100)
- Microbial metabolism in diverse environments (rn01120)
- Carbon metabolism (rn01200)

## Orthologs
- formate dehydrogenase (coenzyme F420) beta subunit [EC:1.17.98.3 1.8.98.6] (K00125)
- pyrimidodiazepine synthase [EC:1.5.4.1] (K00310)
- glutathione reductase (NADPH) [EC:1.8.1.7] (K00383)
- methyl-coenzyme M reductase alpha subunit [EC:2.8.4.1] (K00399)
- methyl-coenzyme M reductase beta subunit [EC:2.8.4.1] (K00401)
- methyl-coenzyme M reductase gamma subunit [EC:2.8.4.1] (K00402)
- glutathione peroxidase [EC:1.11.1.9] (K00432)
- heterodisulfide reductase subunit A2 [EC:1.8.7.3 1.8.98.4 1.8.98.5 1.8.98.6] (K03388)
- heterodisulfide reductase subunit B2 [EC:1.8.7.3 1.8.98.4 1.8.98.5 1.8.98.6] (K03389)
- heterodisulfide reductase subunit C2 [EC:1.8.7.3 1.8.98.4 1.8.98.5 1.8.98.6] (K03390)
- bis-gamma-glutamylcystine reductase [EC:1.8.1.13] (K03423)
- protein-disulfide reductase (glutathione) [EC:1.8.4.2] (K05360)
- phospholipid-hydroperoxide glutathione peroxidase [EC:1.11.1.12] (K05361)
- heterodisulfide reductase subunit D [EC:1.8.98.1] (K08264)
- heterodisulfide reductase subunit E [EC:1.8.98.1] (K08265)
- peroxiredoxin 6 [EC:1.11.1.7 1.11.1.27 3.1.1.-] (K11188)
- F420-non-reducing hydrogenase large subunit [EC:1.12.99.- 1.8.98.5] (K14126)
- F420-non-reducing hydrogenase iron-sulfur subunit [EC:1.12.99.- 1.8.98.5 1.8.98.6] (K14127)
- F420-non-reducing hydrogenase small subunit [EC:1.12.99.- 1.8.98.5] (K14128)
- glutathione dehydrogenase/transferase [EC:1.8.5.1 2.5.1.18] (K21888)
- heterodisulfide reductase subunit A1 [EC:1.8.7.3] (K22480)
- heterodisulfide reductase subunit B1 [EC:1.8.7.3] (K22481)
- heterodisulfide reductase subunit C1 [EC:1.8.7.3] (K22482)
- formate dehydrogenase (coenzyme F420) alpha subunit [EC:1.17.98.3 1.8.98.6] (K22516)
- glutathione-dependent peroxiredoxin [EC:1.11.1.27] (K24136)
- glutaredoxin/glutathione-dependent peroxiredoxin [EC:1.11.1.25 1.11.1.27] (K24137)
- glutaredoxin/glutathione-dependent peroxiredoxin [EC:1.11.1.25 1.11.1.27] (K24138)
